Organism: Homo sapiens
Source: DIANA-TarBase

Experimentally supported targets (760):
AASDHPPT, ABCB1, ABCB6, ABHD13, ABL1, ABR, ACACA, ACER3, ACO1, ACOT11, ACVRL1, ADAM9, ADH5, ADSL, AFAP1, AGO1, AGO3, AGPAT3, AHNAK, AIMP2, ALG13, AMMECR1L, AMPD3, ANKEF1, ANKRD11,
ANKRD13A, ANKRD13B, ANKRD17, ANKRD28, ANO5, ANXA5, AP1G1, AP2B1, AP2M1, AP3M1, AP5S1, APC, APH1A, APOOL, AQP1, ARCN1, ARF5, ARFGAP1, ARHGEF1, ARID1B, ARID2, ARL5B, ARNT, ARPC2, ARRB2,
ARSB, ASF1B, ASMTL, ASTE1, ATAD2, ATAD2B, ATG9A, ATM, ATP11B, ATP2A2, ATP2B4, ATP5F1C, ATP6V1A, ATP8B1, ATXN2L, ATXN7L3B, AXL, B4GALT1, BACE2, BAG6, BAK1, BAX, BBX, BCL9L, BMF,
BMPER, BNIP2, BRD3, BRI3BP, BRWD3, BSG, BST2, BTBD10, BTBD7, BTG2, BUB1, C2orf68, C5orf24, CABLES2, CACUL1, CALM3, CAND1, CAPRIN1, CASP7, CASP8, CAV2, CAVIN1, CBX5, CBX6, CCNB1IP1,
CCND2, CCNI2, CCNL2, CCNT2, CCPG1, CCSAP, CCSER1, CCT4, CD276, CD93, CDC42, CDC50A, CDK13, CDK16, CDK6, CDK9, CDKN1A, CDON, CEMIP, CEMIP2, CFAP20, CFAP91, CHD1, CHDH, CHIC2,
CHST10, CHST2, CHTOP, CIC, CLDN1, CLDN5, CLMN, CLTB, CLTC, CNN2, CNOT1, CNOT8, COASY, COG4, COL15A1, COL19A1, COL1A1, COL1A2, COL3A1, COL4A2, COL4A5, COL5A1, COL5A2, COL5A3, COL6A1,
COL6A2, COL6A3, COL7A1, COPA, CORO1C, COX7A2L, CPD, CPEB3, CPSF7, CPT2, CREB3L2, CRYBG1, CSGALNACT1, CSNK1A1, CSNK1G1, CTDSPL2, CTNND1, CTXN1, CUEDC1, CYB561A3, CYB5R3, CYCS, CYRIA, DAP, DCAF12,
DCAF7, DCHS1, DCP1A, DCTN1, DCTN5, DDA1, DDB1, DDOST, DDX1, DDX17, DDX21, DDX3X, DDX3Y, DDX47, DENND4A, DHX16, DHX9, DIAPH1, DIAPH2, DIAPH3, DICER1, DIP2A, DIPK1B, DNAJC11, DNM3,
DNMT3A, DNPEP, DOCK6, DOCK9, DOT1L, DPYSL2, DTWD2, DUSP2, DUSP5, DYNC1H1, DYNLT1, DYSF, E2F7, EDEM1, EEFSEC, EFEMP1, EFNB2, EFTUD2, EHD1, EHD2, EIF2S1, EIF3A, EIF4E2, EIF4G1, EIF4H,
EIF5A2, ELF2, ELK4, ELN, ELOVL4, EMC8, EML3, EMP1, ENDOV, EPHA2, ERAP1, ERC1, ERCC6, ESAM, ESYT1, ETF1, EXTL3, F2R, FAM120A, FAM13B, FAM167A, FAM168B, FAM193B, FAM50B, FAM78A,
FAN1, FASN, FAT1, FBN1, FBN2, FBXO45, FBXW2, FBXW7, FEM1B, FHIP2A, FHIP2B, FITM2, FNDC3B, FOXK1, FOXO3, FRS2, FSAF1, FSCN1, FSTL1, FUBP1, FUT8, FZD4, FZD5, GAN, GARRE1,
GCN1, GDA, GID8, GIGYF2, GIT2, GLG1, GLUD2, GMPS, GNG12, GOLPH3L, GPCPD1, GPI, GPX7, GSK3B, GTF3C2, GXYLT1, H2BC14, H2BC17, H2BC18, H2BC21, H2BC4, H2BC5, H2BC8, H2BC9, H4C3,
HAPLN3, HAS2, HBP1, HDAC7, HECTD4, HELZ, HERC1, HID1, HINT3, HIP1, HIPK1, HIVEP3, HMGA2, HMGCLL1, HMGCR, HNRNPF, HNRNPUL1, HPS1, HSPA12B, HSPA5, HSPG2, HUWE1, HYCC1, IARS2, IBTK,
IER2, IFI16, IFT70B, IMPDH1, INSIG1, IP6K1, IPO9, IREB2, ISG20, ISG20L2, ITPR3, ITPRIPL2, JAG1, JAK1, JMJD1C, KCNJ6, KCTD20, KCTD5, KDELR2, KDM1A, KDM4A, KDM5B, KIAA1191, KIAA1586, KIF20A,
KIRREL1, KLF12, KLF4, KMT5A, KMT5B, KMT5C, KPNA4, LAMA2, LAMA5, LAMC1, LAMC2, LAMP2, LAMTOR1, LARS1, LASP1, LATS1, LDAF1, LHX4-AS1, LIF, LIMA1, LIMD1, LIX1L, LMNB1, LOXL2, LPAR1,
LRIG3, LRRC8A, LUZP1, MACC1, MACROH2A1, MAFB, MAFG, MAGOHB, MAP4K4, MAPK6, MAPK8, MARCHF1, MARK3, MAVS, MAZ, MBD4, MCCC2, MCL1, MDM2, ME3, MED13L, MED8, MEF2C, MEST, MGAT4A,
MIB1, MICB, MID2, MKI67, MLXIP, MMP14, MMP16, MMP2, MOB1A, MORF4L1, MORF4L2, MPHOSPH9, MPRIP, MPZL3, MRPL17, MRPL27, MRPL50, MSH6, MSL3, MT-CYB, MTHFD2, MTSS2, MYADM, NAV1, NAV3,
NBEA, NBEAL2, NCAPD2, NDST1, NEXMIF, NFIB, NKTR, NNT, NOA1, NOL11, NOP58, NOTCH2, NPC1, NRAS, NRBP1, NREP, NRIP1, NSD1, NSD2, NUCKS1, NUDT3, NUFIP2, NXF1, NYAP2, OAZ1,
OAZ2, OBSL1, OSTC, OTULIN, P3H1, PAG1, PALD1, PALM2AKAP2, PAN2, PANK2, PANK3, PAPOLA, PARP12, PCDHA9, PCGF3, PCSK5, PDCD4, PDCL, PDE7B, PDGFA, PDGFB, PDHB, PDIA6, PDRG1, PEA15,
PEG10, PFKM, PGAP6, PHLDB1, PI15, PIAS2, PIGS, PIK3R1, PIKFYVE, PIM2, PLA2R1, PLAA, PLAG1, PLK1, PLK2, PM20D2, PMP22, POFUT4, POGZ, POLR3B, POLR3C, POMGNT1, POU2F2, PPM1B, PPP1R10,
PPP1R15B, PRDM1, PRICKLE1, PRKDC, PRMT6, PRPF40A, PRR14L, PSKH1, PTEN, PTGER4, PTP4A1, PTPRM, PTX3, PUM3, PXDN, R3HDM4, RAB14, RAB21, RALA, RALGPS1, RAP2B, RAPH1, RBM12, RBM15B, RBM28,
RCAN3, REL, RELA, REV1, REV3L, RFX6, RGS1, RHBDF1, RIC1, RIT1, RLF, RMDN3, RMND5A, RNF122, RNF123, RNF138, RNF141, RNF152, RNF168, RNF19A, RNF217, RNF26, RNF7, RNPEPL1, RORA,
RP11-20I23.1, RPLP0, RPN1, RPN2, RPS27A, RRAGA, RRAGC, RTL10, RUNDC1, RUSC1, SACK1H, SAMTOR, SARS1, SASH1, SAT1, SBNO1, SC5D, SCAF11, SCD, SDF2L1, SDHA, SEC23A, SEC31A, SEC61A1, SEC61G,
SEL1L3, SELENON, SERPINB9, SERPINH1, SESTD1, SET, SETD2, SFRP1, SH3BP5, SH3GL1, SH3PXD2A, SH3PXD2B, SH3TC1, SIKE1, SKI, SLC16A1, SLC16A3, SLC25A13, SLC25A17, SLC25A22, SLC25A29, SLC25A5, SLC2A3, SLC31A1, SLC35B2,
SLC35B4, SLC35F6, SLC38A2, SLC39A9, SLC41A3, SLC43A2, SLC4A2, SMAD2, SMARCA1, SMARCA5, SMARCC1, SMC1A, SMS, SMURF2, SNCA, SND1, SNRK, SNU13, SNX11, SNX17, SON, SOWAHC, SOX12, SPAG9, SPARC,
SPDL1, SPEN, SPRYD3, SPTAN1, SPTBN1, SPTLC2, SQLE, SRCAP, SREBF2, SRPX, SRSF1, SRSF6, SS18L1, ST6GAL1, STK38L, STMN2, STMP1, STRN, STT3B, STX12, STX16, SUGT1, SULF2, SWAP70, SYT11,
SYT16, SYT7, TACC1, TAF11, TAL1, TASOR, TASOR2, TDG, TET1, TET2, TET3, TGFB2, TGFBR2, THAP2, THEMIS2, THOP1, THSD1, THUMPD3, TIMCC, TIMP2, TJP1, TKT, TM9SF1, TM9SF3, TMED2,
TMEM11, TMEM123, TMEM127, TMEM165, TMEM178B, TMEM201, TMEM258, TMEM88, TMTC3, TNFAIP3, TNFRSF1A, TNFRSF21, TNIP1, TNRC18, TNS3, TOP2A, TOR4A, TPK1, TPM1, TRAM2, TRIM44, TRIP12, TSC22D3, TSC22D4, TSPAN1,
TSPAN14, TSPAN8, TTYH3, TUBD1, TUBGCP3, TUT7, U2AF2, UBAC2, UBR4, UGCG, UNC45A, UPF1, UQCRC1, URGCP, USP10, USP3, USP34, USP37, USP9X, VASH1, VCL, VCPKMT, VDAC1, VEGFA, VMA21,
VMP1, VPS13A, VPS13B, VPS37C, VWF, WDFY1, WDFY3, WDHD1, WDR41, XKR7, XPNPEP1, YARS1, YBX3, YRDC, YWHAE, YWHAG, ZBTB41, ZBTB5, ZFP36, ZFP36L1, ZFP91, ZFYVE26, ZMIZ1, ZNF106, ZNF200,
ZNF22, ZNF282, ZNF292, ZNF318, ZNF346, ZNF518A, ZNF518B, ZNF710, ZRANB1, ZSCAN25

microRNA: hsa-miR-29a-3p
